MNXR136799: R08520

Reaction: Thyroglobulin 3-Iodotyrosine + HI = Thyroglobulin L-tyrosine + diiodine
Not balanced or not checked.
Compounds:
- Thyroglobulin 3-Iodotyrosine (MNXM5953; chebi:80692), C10H9IN2O3*2, charge 0, SMILES [*]NC(=O)[C@H](CC1=CC=C(O)C(I)=C1)NC([*])=O
- HI (MNXM730588; seedM:cpd12742)
- Thyroglobulin L-tyrosine (MNXM728888; seedM:cpd16536), C10H10N2O3*2, charge 0, SMILES [*]NC(=O)[C@H](CC1=CC=C(O)C=C1)NC([*])=O
- diiodine (MNXM945; chebi:17606), I2, charge 0, SMILES II
EC numbers: 1.11.1.8 (iodide peroxidase)

The same reaction in each source database:
- ModelSEED rxn12163 (R08520; Iodide:hydrogen-peroxide oxidoreductase): I2 + Thyroglobulin L-tyrosine = H+ + HI + Thyroglobulin 3-Iodotyrosine
